Curated chemical-gene interactions, Comparative Toxicogenomics Database (part 11 of 14)
Organism: Mus musculus

- [Tetrachlorodibenzodioxin co-treated with the compound] results in increased expression of PTPN2 mRNA (PMID 17942748)
- [Tetrachlorodibenzodioxin co-treated with the compound] results in increased expression of PTPN23 mRNA (PMID 17942748)
- [Tetrachlorodibenzodioxin co-treated with the compound] results in increased expression of PTPN9 mRNA (PMID 17942748)
- [Tetrachlorodibenzodioxin co-treated with the compound] results in increased expression of PTPRA mRNA (PMID 17942748)
- [Tetrachlorodibenzodioxin co-treated with the compound] results in increased expression of PTPRJ mRNA (PMID 17942748)
- [Tetrachlorodibenzodioxin co-treated with the compound] results in increased expression of PTPRN mRNA (PMID 17942748)
- [Tetrachlorodibenzodioxin co-treated with the compound] results in increased expression of PTS mRNA (PMID 17942748)
- [Tetrachlorodibenzodioxin co-treated with the compound] results in increased expression of PUDP mRNA (PMID 17942748)
- [Tetrachlorodibenzodioxin co-treated with the compound] results in increased expression of PURB mRNA (PMID 17942748)
- [Tetrachlorodibenzodioxin co-treated with the compound] results in increased expression of PUS1 mRNA (PMID 17942748)
- [Tetrachlorodibenzodioxin co-treated with the compound] results in increased expression of PXK mRNA (PMID 17942748)
- [Tetrachlorodibenzodioxin co-treated with the compound] results in increased expression of PXMP2 mRNA (PMID 17942748)
- [Tetrachlorodibenzodioxin co-treated with the compound] results in increased expression of PYCR1 mRNA (PMID 17942748)
- [Tetrachlorodibenzodioxin co-treated with the compound] results in increased expression of PYGL mRNA (PMID 17942748)
- [Tetrachlorodibenzodioxin co-treated with the compound] results in increased expression of PYGM mRNA (PMID 17942748)
- [Tetrachlorodibenzodioxin co-treated with the compound] results in increased expression of PZP mRNA (PMID 17942748)
- [Tetrachlorodibenzodioxin co-treated with the compound] results in increased expression of QARS1 mRNA (PMID 17942748)
- [Tetrachlorodibenzodioxin co-treated with the compound] results in increased expression of QPCTL mRNA (PMID 17942748)
- [Tetrachlorodibenzodioxin co-treated with the compound] results in increased expression of QRSL1 mRNA (PMID 17942748)
- [Tetrachlorodibenzodioxin co-treated with the compound] results in increased expression of QTRT1 mRNA (PMID 17942748)
- Metformin inhibits the reaction [the compound results in decreased expression of RAB11A protein] (PMID 34058177)
- [Tetrachlorodibenzodioxin co-treated with the compound] results in increased expression of RAB11A mRNA (PMID 17942748)
- [Tetrachlorodibenzodioxin co-treated with the compound] results in increased expression of RAB14 mRNA (PMID 17942748)
- [Tetrachlorodibenzodioxin co-treated with the compound] results in increased expression of RAB18 mRNA (PMID 17942748)
- [Tetrachlorodibenzodioxin co-treated with the compound] results in increased expression of RAB20 mRNA (PMID 17942748)
- [Tetrachlorodibenzodioxin co-treated with the compound] results in increased expression of RAB22A mRNA (PMID 17942748)
- [Tetrachlorodibenzodioxin co-treated with the compound] results in increased expression of RAB28 mRNA (PMID 17942748)
- [Tetrachlorodibenzodioxin co-treated with the compound] results in increased expression of RAB29 mRNA (PMID 17942748)
- [Tetrachlorodibenzodioxin co-treated with the compound] results in increased expression of RAB3C mRNA (PMID 17942748)
- [Tetrachlorodibenzodioxin co-treated with the compound] results in increased expression of RAB4A mRNA (PMID 17942748)
- [Tetrachlorodibenzodioxin co-treated with the compound] results in increased expression of RAB6A mRNA (PMID 17942748)
- [Tetrachlorodibenzodioxin co-treated with the compound] results in increased expression of RAB7 mRNA (PMID 17942748)
- [Tetrachlorodibenzodioxin co-treated with the compound] results in increased expression of RAB8A mRNA (PMID 17942748)
- [Tetrachlorodibenzodioxin co-treated with the compound] results in increased expression of RABEP1 mRNA (PMID 17942748)
- [Tetrachlorodibenzodioxin co-treated with the compound] results in increased expression of RABIF mRNA (PMID 17942748)
- [Ibuprofen co-treated with hydroxyibuprofen co-treated with Diclofenac co-treated with the compound] results in decreased expression of RABL2 mRNA (PMID 37844793)
- [Tetrachlorodibenzodioxin co-treated with the compound] results in increased expression of RACGAP1 mRNA (PMID 17942748)
- [Tetrachlorodibenzodioxin co-treated with the compound] results in increased expression of RAD1 mRNA (PMID 17942748)
- [Tetrachlorodibenzodioxin co-treated with the compound] results in increased expression of RAD51AP1 mRNA (PMID 17942748)
- [Tetrachlorodibenzodioxin co-treated with the compound] results in decreased expression of RAD51B mRNA (PMID 17942748)
- [Tetrachlorodibenzodioxin co-treated with the compound] results in increased expression of RAD9A mRNA (PMID 17942748)
- [Tetrachlorodibenzodioxin co-treated with the compound] results in increased expression of RAE1 mRNA (PMID 17942748)
- [Tetrachlorodibenzodioxin co-treated with the compound] results in decreased expression of RAET1C mRNA (PMID 17942748)
- [Tetrachlorodibenzodioxin co-treated with the compound] results in increased expression of RAI14 mRNA (PMID 17942748)
- [Tetrachlorodibenzodioxin co-treated with the compound] results in increased expression of RALA mRNA (PMID 17942748)
- [Tetrachlorodibenzodioxin co-treated with the compound] results in increased expression of RALB mRNA (PMID 17942748)
- [Tetrachlorodibenzodioxin co-treated with the compound] results in increased expression of RALGDS mRNA (PMID 17942748)
- [Tetrachlorodibenzodioxin co-treated with the compound] results in increased expression of RAMP2 mRNA (PMID 17942748)
- [Tetrachlorodibenzodioxin co-treated with the compound] results in increased expression of RANBP1 mRNA (PMID 17942748)
- [Tetrachlorodibenzodioxin co-treated with the compound] results in increased expression of RANBP10 mRNA (PMID 17942748)
- [Tetrachlorodibenzodioxin co-treated with the compound] results in increased expression of RANGAP1 mRNA (PMID 17942748)
- [Tetrachlorodibenzodioxin co-treated with the compound] results in increased expression of RAP1GDS1 mRNA (PMID 17942748)
- [Tetrachlorodibenzodioxin co-treated with the compound] results in increased expression of RAP2B mRNA (PMID 17942748)
- [Tetrachlorodibenzodioxin co-treated with the compound] results in increased expression of RARA mRNA (PMID 17942748)
- [Tetrachlorodibenzodioxin co-treated with the compound] results in increased expression of RASA2 mRNA (PMID 17942748)
- [Tetrachlorodibenzodioxin co-treated with the compound] results in increased expression of RASD1 mRNA (PMID 17942748)
- [Tetrachlorodibenzodioxin co-treated with the compound] results in increased expression of RASGRF1 mRNA (PMID 17942748)
- [Tetrachlorodibenzodioxin co-treated with the compound] results in increased expression of RASL11B mRNA (PMID 17942748)
- [Tetrachlorodibenzodioxin co-treated with the compound] results in increased expression of RASSF1 mRNA (PMID 17942748)
- [Tetrachlorodibenzodioxin co-treated with the compound] results in increased expression of RB1 mRNA (PMID 17942748)
- [Tetrachlorodibenzodioxin co-treated with the compound] results in increased expression of RBBP4 mRNA (PMID 17942748)
- [Tetrachlorodibenzodioxin co-treated with the compound] results in increased expression of RBBP7 mRNA (PMID 17942748)
- [Tetrachlorodibenzodioxin co-treated with the compound] results in increased expression of RBKS mRNA (PMID 17942748)
- [Tetrachlorodibenzodioxin co-treated with the compound] results in increased expression of RBM12 mRNA (PMID 17942748)
- [Tetrachlorodibenzodioxin co-treated with the compound] results in increased expression of RBM13 mRNA (PMID 17942748)
- [Tetrachlorodibenzodioxin co-treated with the compound] results in increased expression of RBM3 mRNA (PMID 17942748)
- [Tetrachlorodibenzodioxin co-treated with the compound] results in increased expression of RBM4 mRNA (PMID 17942748)
- [Tetrachlorodibenzodioxin co-treated with the compound] results in increased expression of RBM6 mRNA (PMID 17942748)
- [Tetrachlorodibenzodioxin co-treated with the compound] results in increased expression of RBM8A mRNA (PMID 17942748)
- [Tetrachlorodibenzodioxin co-treated with the compound] results in increased expression of RBP2 mRNA (PMID 17942748)
- [Tetrachlorodibenzodioxin co-treated with the compound] results in increased expression of RBPJ mRNA (PMID 17942748)
- [Tetrachlorodibenzodioxin co-treated with the compound] results in increased expression of RBPMS mRNA (PMID 17942748)
- [Tetrachlorodibenzodioxin co-treated with the compound] results in decreased expression of RBX1 mRNA (PMID 17942748)
- [Tetrachlorodibenzodioxin co-treated with the compound] results in increased expression of RCC1 mRNA (PMID 17942748)
- [Tetrachlorodibenzodioxin co-treated with the compound] results in increased expression of RCC1L mRNA (PMID 17942748)
- [Tetrachlorodibenzodioxin co-treated with the compound] results in increased expression of RCHY1 mRNA (PMID 17942748)
- [Tetrachlorodibenzodioxin co-treated with the compound] results in increased expression of RCL1 mRNA (PMID 17942748)
- [Tetrachlorodibenzodioxin co-treated with the compound] results in increased expression of RCN1 mRNA (PMID 17942748)
- [Tetrachlorodibenzodioxin co-treated with the compound] results in increased expression of RCOR2 mRNA (PMID 17942748)
- [Tetrachlorodibenzodioxin co-treated with the compound] results in increased expression of RCOR3 mRNA (PMID 17942748)
- [Tetrachlorodibenzodioxin co-treated with the compound] results in increased expression of RDH10 mRNA (PMID 17942748)
- [Tetrachlorodibenzodioxin co-treated with the compound] results in increased expression of RDH14 mRNA (PMID 17942748)
- [Tetrachlorodibenzodioxin co-treated with the compound] results in increased expression of RDH7 mRNA (PMID 17942748)
- [Tetrachlorodibenzodioxin co-treated with the compound] results in increased expression of RDM1 mRNA (PMID 17942748)
- [Tetrachlorodibenzodioxin co-treated with the compound] results in increased expression of REC8 mRNA (PMID 17942748)
- [Tetrachlorodibenzodioxin co-treated with the compound] results in increased expression of RECQL mRNA (PMID 17942748)
- [Tetrachlorodibenzodioxin co-treated with the compound] results in increased expression of REEP6 mRNA (PMID 17942748)
- [Tetrachlorodibenzodioxin co-treated with the compound] results in increased expression of RELB mRNA (PMID 17942748)
- [Tetrachlorodibenzodioxin co-treated with the compound] results in increased expression of RELN mRNA (PMID 17942748)
- [Tetrachlorodibenzodioxin co-treated with the compound] results in increased expression of RERE mRNA (PMID 17942748)
- [Tetrachlorodibenzodioxin co-treated with the compound] results in increased expression of RESP18 mRNA (PMID 17942748)
- [Tetrachlorodibenzodioxin co-treated with the compound] results in increased expression of REV1 mRNA (PMID 17942748)
- [Tetrachlorodibenzodioxin co-treated with the compound] results in increased expression of REV3L mRNA (PMID 17942748)
- [Tetrachlorodibenzodioxin co-treated with the compound] results in increased expression of REXO4 mRNA (PMID 17942748)
- [Tetrachlorodibenzodioxin co-treated with the compound] results in increased expression of RFC1 mRNA (PMID 17942748)
- [Tetrachlorodibenzodioxin co-treated with the compound] results in increased expression of RFC2 mRNA (PMID 17942748)
- [Tetrachlorodibenzodioxin co-treated with the compound] results in increased expression of RFC3 mRNA (PMID 17942748)
- [Tetrachlorodibenzodioxin co-treated with the compound] results in increased expression of RFC4 mRNA (PMID 17942748)
- [Tetrachlorodibenzodioxin co-treated with the compound] results in increased expression of RFNG mRNA (PMID 17942748)
- [Tetrachlorodibenzodioxin co-treated with the compound] results in increased expression of RFXANK mRNA (PMID 17942748)
- [Tetrachlorodibenzodioxin co-treated with the compound] results in increased expression of RGL1 mRNA (PMID 17942748)
- [Tetrachlorodibenzodioxin co-treated with the compound] results in increased expression of RGMA mRNA (PMID 17942748)
- [Tetrachlorodibenzodioxin co-treated with the compound] results in increased expression of RGS10 mRNA (PMID 17942748)
- [Tetrachlorodibenzodioxin co-treated with the compound] results in increased expression of RGS19 mRNA (PMID 17942748)
- [Tetrachlorodibenzodioxin co-treated with the compound] results in increased expression of RGS2 mRNA (PMID 17942748)
- [Tetrachlorodibenzodioxin co-treated with the compound] results in increased expression of RGS3 mRNA (PMID 17942748)
- [Tetrachlorodibenzodioxin co-treated with the compound] results in decreased expression of RGS5 mRNA (PMID 17942748)
- [Tetrachlorodibenzodioxin co-treated with the compound] results in increased expression of RHCG mRNA (PMID 17942748)
- [Tetrachlorodibenzodioxin co-treated with the compound] results in increased expression of RHEB mRNA (PMID 17942748)
- [Tetrachlorodibenzodioxin co-treated with the compound] results in increased expression of RHEBL1 mRNA (PMID 17942748)
- [Tetrachlorodibenzodioxin co-treated with the compound] results in increased expression of RHOA mRNA (PMID 17942748)
- [Tetrachlorodibenzodioxin co-treated with the compound] results in increased expression of RHOBTB1 mRNA (PMID 17942748)
- [Tetrachlorodibenzodioxin co-treated with the compound] results in increased expression of RHOBTB2 mRNA (PMID 17942748)
- [Tetrachlorodibenzodioxin co-treated with the compound] results in increased expression of RHOQ mRNA (PMID 17942748)
- [Tetrachlorodibenzodioxin co-treated with the compound] results in increased expression of RHOT2 mRNA (PMID 17942748)
- [Tetrachlorodibenzodioxin co-treated with the compound] results in increased expression of RIBC2 mRNA (PMID 17942748)
- [Tetrachlorodibenzodioxin co-treated with the compound] results in increased expression of RIGI mRNA (PMID 17942748)
- [Tetrachlorodibenzodioxin co-treated with the compound] results in increased expression of RING1 mRNA (PMID 17942748)
- [Tetrachlorodibenzodioxin co-treated with the compound] results in increased expression of RIPK1 mRNA (PMID 17942748)
- [Tetrachlorodibenzodioxin co-treated with the compound] results in increased expression of RIPK3 mRNA (PMID 17942748)
- [Tetrachlorodibenzodioxin co-treated with the compound] results in increased expression of RNASEH1 mRNA (PMID 17942748)
- [Tetrachlorodibenzodioxin co-treated with the compound] results in increased expression of RNASEH2A mRNA (PMID 17942748)
- [Tetrachlorodibenzodioxin co-treated with the compound] results in increased expression of RNASET2 mRNA (PMID 17942748)
- [Tetrachlorodibenzodioxin co-treated with the compound] results in increased expression of RND1 mRNA (PMID 17942748)
- [Tetrachlorodibenzodioxin co-treated with the compound] results in increased expression of RNF10 mRNA (PMID 17942748)
- [Tetrachlorodibenzodioxin co-treated with the compound] results in increased expression of RNF112 mRNA (PMID 17942748)
- [Tetrachlorodibenzodioxin co-treated with the compound] results in increased expression of RNF126 mRNA (PMID 17942748)
- [Tetrachlorodibenzodioxin co-treated with the compound] results in increased expression of RNF128 mRNA (PMID 17942748)
- [Tetrachlorodibenzodioxin co-treated with the compound] results in increased expression of RNF130 mRNA (PMID 17942748)
- [Tetrachlorodibenzodioxin co-treated with the compound] results in increased expression of RNF146 mRNA (PMID 17942748)
- [Tetrachlorodibenzodioxin co-treated with the compound] results in increased expression of RNF151 mRNA (PMID 17942748)
- [Tetrachlorodibenzodioxin co-treated with the compound] results in increased expression of RNF166 mRNA (PMID 17942748)
- [Tetrachlorodibenzodioxin co-treated with the compound] results in increased expression of RNF6 mRNA (PMID 17942748)
- [Tetrachlorodibenzodioxin co-treated with the compound] results in increased expression of RNF8 mRNA (PMID 17942748)
- [Tetrachlorodibenzodioxin co-treated with the compound] results in increased expression of RNH1 mRNA (PMID 17942748)
- [Tetrachlorodibenzodioxin co-treated with the compound] results in increased expression of RNPEP mRNA (PMID 17942748)
- [Tetrachlorodibenzodioxin co-treated with the compound] results in increased expression of RNPS1 mRNA (PMID 17942748)
- [Tetrachlorodibenzodioxin co-treated with the compound] results in increased expression of ROBO1 mRNA (PMID 17942748)
- [Ibuprofen co-treated with hydroxyibuprofen co-treated with Diclofenac co-treated with the compound] results in decreased expression of ROPN1 mRNA (PMID 37844793)
- [Tetrachlorodibenzodioxin co-treated with the compound] results in increased expression of ROPN1 mRNA (PMID 17942748)
- 18alpha-glycyrrhetinic acid inhibits the reaction [the compound results in increased expression of RORC mRNA] (PMID 38244730)
- Digoxin inhibits the reaction [the compound results in increased expression of RORC mRNA] (PMID 36329302)
- Digoxin inhibits the reaction [the compound results in increased expression of RORC protein] (PMID 36329302)
- Ursodeoxycholic Acid inhibits the reaction [the compound results in increased expression of RORC mRNA] (PMID 38244730)
- [Tetrachlorodibenzodioxin co-treated with the compound] results in increased expression of RPA1 mRNA (PMID 17942748)
- [Tetrachlorodibenzodioxin co-treated with the compound] results in increased expression of RPA2 mRNA (PMID 17942748)
- [Tetrachlorodibenzodioxin co-treated with the compound] results in increased expression of RPA3 mRNA (PMID 17942748)
- [Tetrachlorodibenzodioxin co-treated with the compound] results in increased expression of RPF2 mRNA (PMID 17942748)
- [Tetrachlorodibenzodioxin co-treated with the compound] results in increased expression of RPGRIP1 mRNA (PMID 17942748)
- [Tetrachlorodibenzodioxin co-treated with the compound] results in increased expression of RPIA mRNA (PMID 17942748)
- [Tetrachlorodibenzodioxin co-treated with the compound] results in increased expression of RPL18 mRNA (PMID 17942748)
- [Tetrachlorodibenzodioxin co-treated with the compound] results in increased expression of RPL18A mRNA (PMID 17942748)
- [Tetrachlorodibenzodioxin co-treated with the compound] results in increased expression of RPL19 mRNA (PMID 17942748)
- [Tetrachlorodibenzodioxin co-treated with the compound] results in increased expression of RPL22 mRNA (PMID 17942748)
- [Tetrachlorodibenzodioxin co-treated with the compound] results in increased expression of RPL23 mRNA (PMID 17942748)
- [Tetrachlorodibenzodioxin co-treated with the compound] results in increased expression of RPL24 mRNA (PMID 17942748)
- [Tetrachlorodibenzodioxin co-treated with the compound] results in increased expression of RPL31 mRNA (PMID 17942748)
- [Tetrachlorodibenzodioxin co-treated with the compound] results in increased expression of RPL36A mRNA (PMID 17942748)
- [Tetrachlorodibenzodioxin co-treated with the compound] results in decreased expression of RPL38 mRNA (PMID 17942748)
- [Tetrachlorodibenzodioxin co-treated with the compound] results in increased expression of RPL4 mRNA (PMID 17942748)
- [Tetrachlorodibenzodioxin co-treated with the compound] results in increased expression of RPL7A mRNA (PMID 17942748)
- [Tetrachlorodibenzodioxin co-treated with the compound] results in increased expression of RPL8 mRNA (PMID 17942748)
- [Tetrachlorodibenzodioxin co-treated with the compound] results in increased expression of RPN1 mRNA (PMID 17942748)
- [Tetrachlorodibenzodioxin co-treated with the compound] results in increased expression of RPN2 mRNA (PMID 17942748)
- [Tetrachlorodibenzodioxin co-treated with the compound] results in increased expression of RPP14 mRNA (PMID 17942748)
- [Tetrachlorodibenzodioxin co-treated with the compound] results in increased expression of RPP30 mRNA (PMID 17942748)
- [Tetrachlorodibenzodioxin co-treated with the compound] results in increased expression of RPP40 mRNA (PMID 17942748)
- [Tetrachlorodibenzodioxin co-treated with the compound] results in increased expression of RPS11 mRNA (PMID 17942748)
- [Tetrachlorodibenzodioxin co-treated with the compound] results in increased expression of RPS14 mRNA (PMID 17942748)
- [Tetrachlorodibenzodioxin co-treated with the compound] results in increased expression of RPS18 mRNA (PMID 17942748)
- [Tetrachlorodibenzodioxin co-treated with the compound] results in increased expression of RPS2 mRNA (PMID 17942748)
- [Tetrachlorodibenzodioxin co-treated with the compound] results in increased expression of RPS20 mRNA (PMID 17942748)
- [Tetrachlorodibenzodioxin co-treated with the compound] results in increased expression of RPS24 mRNA (PMID 17942748)
- [Tetrachlorodibenzodioxin co-treated with the compound] results in increased expression of RPS27 mRNA (PMID 17942748)
- [Tetrachlorodibenzodioxin co-treated with the compound] results in increased expression of RPS3A mRNA (PMID 17942748)
- [Tetrachlorodibenzodioxin co-treated with the compound] results in increased expression of RPS6KA2 mRNA (PMID 17942748)
- [Tetrachlorodibenzodioxin co-treated with the compound] results in increased expression of RPS6KA3 mRNA (PMID 17942748)
- [Tetrachlorodibenzodioxin co-treated with the compound] results in increased expression of RPS6KA4 mRNA (PMID 17942748)
- [Tetrachlorodibenzodioxin co-treated with the compound] results in increased expression of RPS6KL1 mRNA (PMID 17942748)
- [Tetrachlorodibenzodioxin co-treated with the compound] results in increased expression of RPS8 mRNA (PMID 17942748)
- [Tetrachlorodibenzodioxin co-treated with the compound] results in increased expression of RPS9 mRNA (PMID 17942748)
- [Tetrachlorodibenzodioxin co-treated with the compound] results in increased expression of RPSA mRNA (PMID 17942748)
- [Tetrachlorodibenzodioxin co-treated with the compound] results in increased expression of RRAS2 mRNA (PMID 17942748)
- [Tetrachlorodibenzodioxin co-treated with the compound] results in increased expression of RRBP1 mRNA (PMID 17942748)
- [Tetrachlorodibenzodioxin co-treated with the compound] results in increased expression of RRP9 mRNA (PMID 17942748)
- [Tetrachlorodibenzodioxin co-treated with the compound] results in increased expression of RRS1 mRNA (PMID 17942748)
- [Tetrachlorodibenzodioxin co-treated with the compound] results in increased expression of RSF1 mRNA (PMID 17942748)
- [Tetrachlorodibenzodioxin co-treated with the compound] results in increased expression of RSPH1 mRNA (PMID 17942748)
- [Tetrachlorodibenzodioxin co-treated with the compound] results in increased expression of RTCA mRNA (PMID 17942748)
- [Tetrachlorodibenzodioxin co-treated with the compound] results in increased expression of RTF1 mRNA (PMID 17942748)
- [Tetrachlorodibenzodioxin co-treated with the compound] results in increased expression of RTKN mRNA (PMID 17942748)
- [Tetrachlorodibenzodioxin co-treated with the compound] results in increased expression of RTN4R mRNA (PMID 17942748)
- [Tetrachlorodibenzodioxin co-treated with the compound] results in increased expression of RUFY2 mRNA (PMID 17942748)
- [Tetrachlorodibenzodioxin co-treated with the compound] results in increased expression of RUNDC3A mRNA (PMID 17942748)
- [Tetrachlorodibenzodioxin co-treated with the compound] results in increased expression of RUVBL2 mRNA (PMID 17942748)
- [Tetrachlorodibenzodioxin co-treated with the compound] results in increased expression of RXYLT1 mRNA (PMID 17942748)
- [Tetrachlorodibenzodioxin co-treated with the compound] results in increased expression of S100A10 mRNA (PMID 17942748)
- [Tetrachlorodibenzodioxin co-treated with the compound] results in increased expression of S100A11 mRNA (PMID 17942748)
- [Tetrachlorodibenzodioxin co-treated with the compound] results in increased expression of S100A14 mRNA (PMID 17942748)
- [Tetrachlorodibenzodioxin co-treated with the compound] results in increased expression of S100A16 mRNA (PMID 17942748)
- [Tetrachlorodibenzodioxin co-treated with the compound] results in increased expression of S100A5 mRNA (PMID 17942748)
- [Tetrachlorodibenzodioxin co-treated with the compound] results in increased expression of S100A6 mRNA (PMID 17942748)
- [Tetrachlorodibenzodioxin co-treated with the compound] results in increased expression of S100A8 mRNA (PMID 17942748)
- [Tetrachlorodibenzodioxin co-treated with the compound] results in increased expression of SAA1 mRNA (PMID 17942748)
- [Tetrachlorodibenzodioxin co-treated with the compound] results in increased expression of SAMSN1 mRNA (PMID 17942748)
- [Tetrachlorodibenzodioxin co-treated with the compound] results in increased expression of SAP18 mRNA (PMID 17942748)
- [Tetrachlorodibenzodioxin co-treated with the compound] results in increased expression of SAR1A mRNA (PMID 17942748)
- [Tetrachlorodibenzodioxin co-treated with the compound] results in increased expression of SARDH mRNA (PMID 17942748)
- [Tetrachlorodibenzodioxin co-treated with the compound] results in increased expression of SATB1 mRNA (PMID 17942748)
- [Tetrachlorodibenzodioxin co-treated with the compound] results in increased expression of SAV1 mRNA (PMID 17942748)
- [Tetrachlorodibenzodioxin co-treated with the compound] results in increased expression of SBF1 mRNA (PMID 17942748)
- [Tetrachlorodibenzodioxin co-treated with the compound] results in increased expression of SCAMP1 mRNA (PMID 17942748)
- [Tetrachlorodibenzodioxin co-treated with the compound] results in increased expression of SCAMP5 mRNA (PMID 17942748)
- [Tetrachlorodibenzodioxin co-treated with the compound] results in increased expression of SCAND1 mRNA (PMID 17942748)
- [Tetrachlorodibenzodioxin co-treated with the compound] results in decreased expression of SCD1 mRNA (PMID 17942748)
- [Tetrachlorodibenzodioxin co-treated with the compound] results in increased expression of SCD2 mRNA (PMID 17942748)
- [Tetrachlorodibenzodioxin co-treated with the compound] results in increased expression of SCG3 mRNA (PMID 17942748)
- [Tetrachlorodibenzodioxin co-treated with the compound] results in decreased expression of SCG5 mRNA (PMID 17942748)
- [Tetrachlorodibenzodioxin co-treated with the compound] results in increased expression of SCGB1B2 mRNA (PMID 17942748)
- [Tetrachlorodibenzodioxin co-treated with the compound] results in increased expression of SCGN mRNA (PMID 17942748)
- [Tetrachlorodibenzodioxin co-treated with the compound] results in increased expression of SCNM1 mRNA (PMID 17942748)
- [Tetrachlorodibenzodioxin co-treated with the compound] results in increased expression of SCOC mRNA (PMID 17942748)
- [Tetrachlorodibenzodioxin co-treated with the compound] results in increased expression of SCP2 mRNA (PMID 17942748)
- [Tetrachlorodibenzodioxin co-treated with the compound] results in increased expression of SCYL1 mRNA (PMID 17942748)
- [Tetrachlorodibenzodioxin co-treated with the compound] results in increased expression of SDAD1 mRNA (PMID 17942748)
- [Tetrachlorodibenzodioxin co-treated with the compound] results in increased expression of SDC1 mRNA (PMID 17942748)
- [Tetrachlorodibenzodioxin co-treated with the compound] results in decreased expression of SDC2 mRNA (PMID 17942748)
- [Tetrachlorodibenzodioxin co-treated with the compound] results in increased expression of SDHB mRNA (PMID 17942748)
- [Tetrachlorodibenzodioxin co-treated with the compound] results in increased expression of SDHC mRNA (PMID 17942748)
- [Tetrachlorodibenzodioxin co-treated with the compound] results in increased expression of SDHD mRNA (PMID 17942748)
- [Tetrachlorodibenzodioxin co-treated with the compound] results in increased expression of SDS mRNA (PMID 17942748)
- [Tetrachlorodibenzodioxin co-treated with the compound] results in increased expression of SEC11A mRNA (PMID 17942748)
- [Tetrachlorodibenzodioxin co-treated with the compound] results in increased expression of SEC11C mRNA (PMID 17942748)
- [Tetrachlorodibenzodioxin co-treated with the compound] results in increased expression of SEC14L4 mRNA (PMID 17942748)
- [Tetrachlorodibenzodioxin co-treated with the compound] results in increased expression of SEC23B mRNA (PMID 17942748)
- [Tetrachlorodibenzodioxin co-treated with the compound] results in increased expression of SEC31A mRNA (PMID 17942748)
- [Tetrachlorodibenzodioxin co-treated with the compound] results in increased expression of SEC61A1 mRNA (PMID 17942748)
- [Tetrachlorodibenzodioxin co-treated with the compound] results in increased expression of SEC61G mRNA (PMID 17942748)
- [Tetrachlorodibenzodioxin co-treated with the compound] results in increased expression of SEC63 mRNA (PMID 17942748)
- [Ibuprofen co-treated with hydroxyibuprofen co-treated with Diclofenac co-treated with the compound] results in decreased expression of SELENOF mRNA (PMID 37844793)
- [Tetrachlorodibenzodioxin co-treated with the compound] results in increased expression of SELENOM mRNA (PMID 17942748)
- [Tetrachlorodibenzodioxin co-treated with the compound] results in decreased expression of SELENOP mRNA (PMID 17942748)
- [Tetrachlorodibenzodioxin co-treated with the compound] results in increased expression of SELENOS mRNA (PMID 17942748)
- [Tetrachlorodibenzodioxin co-treated with the compound] results in increased expression of SEM1 mRNA (PMID 17942748)
- [Tetrachlorodibenzodioxin co-treated with the compound] results in increased expression of SEMA3F mRNA (PMID 17942748)
- [Tetrachlorodibenzodioxin co-treated with the compound] results in increased expression of SEMA4A mRNA (PMID 17942748)
- [Tetrachlorodibenzodioxin co-treated with the compound] results in increased expression of SEMA6D mRNA (PMID 17942748)
- [Tetrachlorodibenzodioxin co-treated with the compound] results in increased expression of SEMA7A mRNA (PMID 17942748)

Compound: Ethinyl Estradiol (MeSH D004997)
